Regulon: T-box(Phe) regulon
Species: Streptococcus thermophilus CNRZ1066
Database: RegPrecise 3
Biological process: Amino acid metabolism
Effector: Phe-tRNA
Regulator family: RF00230
Regulog: T-box(Phe) - Streptococcaceae
Regulator type: RNA regulatory element
Size: 3 genes in 1 operons
Method: comparative genomics reconstruction; positions are relative to the first gene's start codon

Regulated operons:
Operon pheS-paiA-pheT
  Element: AAGGTCTGGGAAACC... at -117 (score 19.4)
  pheS (str1294): Phenylalanyl-tRNA synthetase alpha chain (EC 6.1.1.20)
  paiA (str1293): acetyltransferase, GNAT family
  pheT (str1292): Phenylalanyl-tRNA synthetase beta chain (EC 6.1.1.20)
